Organism: Mus musculus
Source: CORUM
Purification: cosedimentation
Reference: PMID 15234968

Subunits (2):
- Suclg1 (succinate-CoA ligase, GDP-forming, alpha subunit): Succinate--CoA ligase [ADP/GDP-forming] subunit alpha, mitochondrial
- Sucla2 (succinate-Coenzyme A ligase, ADP-forming, beta subunit): Succinate--CoA ligase [ADP-forming] subunit beta, mitochondrial

Complex: Succinyl-CoA synthetase, ADP-forming
Synonyms: succinyl-CoA ligase
Functions: purine nucleotide metabolic process; purine nucleobase metabolic process; metabolic process; protein binding; ATP binding; mitochondrion
Disease: A deletion in SUCLG1, a gene that encodes the alpha subunit of the Krebs-cycle enzyme succinate-coenzyme A ligase (SUCL) causes fatal infantile lactic acidosis(PMID:17668387).
